Curated chemical-gene interactions, Comparative Toxicogenomics Database
Organism: organism not stated

The compound results in decreased activity of protein:
- NOX3 (PMID 20712533)

Interactions in context:
- the compound inhibits the reaction [Paraquat promotes the reaction [NOS1 protein affects the secretion of Superoxides]] (PMID 11113575)

Compound: diphenyliodonium (MeSH C031291)
